TDP 665759
Homo sapiens, Comparative Toxicogenomics Database, MeSH C508491

TDP 665759 results in increased stability of protein:
- TP53 (PMID 16432175)

Interactions in context:
- TDP 665759 inhibits the reaction [MDM2 protein binds to TP53 protein] (PMID 16432175)
